Nanotubes, Carbon
Caenorhabditis elegans, Comparative Toxicogenomics Database, MeSH D037742

Nanotubes, Carbon results in decreased expression of mRNA:
- abu-15, abu-6, acs-1, act-2, act-3, act-4, act-5, cdr-4, clec-204, clec-265, col-180, cpt-5, cyp-35A1, cyp-35A5, cysl-2, dod-17, dod-19, dpy-6, elo-5, F25D1.5, fbl-1, fipr-22, fipr-23, fmo-3, gba-2, gly-8, grd-14, gst-10, gst-21, gst-26, gst-4, gst-5, gsto-1, hmit-1.1, hsp-4, hsp-70, kin-15, lbp-8, mdh-1, nhr-114, nhr-137, nlp-26, nspb-12, pgp-1, pho-1, pmt-2, pqn-54, smd-1, spp-23, stdh-2, sur-5, T16G12.1, T28C12.5, tba-4, toh-1, ttr-31, ugt-13, ugt-16, ugt-19, ugt-21, ugt-22, ugt-46, ugt-47, ugt-48, ugt-63, ugt-66, ugt-8, ugt-9 (PMID 26111764)

Nanotubes, Carbon results in increased expression of mRNA:
- adh-1, asp-1, atg-16.2, C18D4.8, clec-7, clec-76, cyp-32B1, cyp-37B1, dod-3, far-7, fbxa-6, fmo-1, glc-1, hch-1, hil-1, hmit-1.3, ilys-3, mtl-1, nnt-1, noah-1, oac-34, scl-2, skr-5, tag-234, thn-1, tsp-1, tsp-2, tth-1, ttr-23, ttr-29, ttr-44, ugt-18 (PMID 26111764)

Nanotubes, Carbon results in decreased expression of protein:
- asp-1, atp-1, hsp-4, hsp-70, mdh-1, pmt-2 (PMID 26111764)

Nanotubes, Carbon results in increased expression of protein:
- act-2, act-3, act-4, act-5 (PMID 26111764)

Nanotubes, Carbon analog results in increased expression of mRNA:
- ced-10, dyn-1, hsp-4, rme-8 (PMID 26111764)

Nanotubes, Carbon affects the expression of mRNA:
- cest-33, F28H7.3, gta-1 (PMID 26111764)

Nanotubes, Carbon affects the expression of protein:
- gta-1 (PMID 26111764)

Nanotubes, Carbon analog results in increased expression of protein:
- hsp-4 (PMID 26111764)

Interactions in context:
- CED-10 gene mutant form results in decreased susceptibility to Nanotubes, Carbon analog (PMID 26111764)
- CEP-1 gene mutant form results in increased susceptibility to Nanotubes, Carbon analog (PMID 26111764)
- DYN-1 gene mutant form results in decreased susceptibility to Nanotubes, Carbon analog (PMID 26111764)
- EAT-2 gene mutant form results in decreased susceptibility to Nanotubes, Carbon analog (PMID 26111764)
- HSP-4 gene mutant form results in increased susceptibility to Nanotubes, Carbon analog (PMID 26111764)
- PMK-1 gene mutant form results in increased susceptibility to Nanotubes, Carbon analog (PMID 26111764)
- RAB-7 gene mutant form results in decreased susceptibility to Nanotubes, Carbon analog (PMID 26111764)
- RME-8 gene mutant form results in decreased susceptibility to Nanotubes, Carbon analog (PMID 26111764)
- SOD-3 gene mutant form results in increased susceptibility to Nanotubes, Carbon analog (PMID 26111764)
